Ortholog: uncharacterized protein
KEGG ortholog K06924
